Ortholog: sugar transport system ATP-binding protein
KEGG ortholog K23547
Symbol: yphE

## Pathways
- ABC transporters (map02010)

## Functional classification
- KEGG Orthology (KO) > Brite Hierarchies > Protein families: signaling and cellular processes > Transporters
- Transporters > ABC transporters, prokaryotic type > Saccharide, polyol, and lipid transporters > Sugar transporter

## Genes in model organisms
- Escherichia coli K-12 MG1655: yphE

## Cross-references
- COG: COG1129
- TC: 3.A.1.2.27
